4alpha-hydroxyformyl-4beta-methyl-5alpha-cholest-8-en-3beta-ol + 2 Fe(II)-[cytochrome b5] + O2 + H(+) = 4alpha-carboxy-4beta-methyl-5alpha-cholest-8-en-3beta-ol + 2 Fe(III)-[cytochrome b5] + H2O
Rhea reaction RHEA:46824

Left side:
- 4alpha-hydroxyformyl-4beta-methyl-5alpha-cholest-8-en-3beta-ol [4α-formyl-4β-methyl-5α-8-cholesten-3β-ol]: CHEBI:87046; formula C29H48O2, charge 0; SMILES CC(C)CCC[C@@H](C)[C@H]1CC[C@H]2C3=C(CC[C@]12C)[C@@]1(C)CC[C@H](O)[C@@](C)(C=O)[C@@H]1CC3
- O2 [dioxygen]: CHEBI:15379; formula O2, charge 0; SMILES O=O
- H(+) [hydron]: CHEBI:15378; formula H, charge 1; SMILES [H+]
- 2 x Fe(II)-[cytochrome b5]: GENERIC:10438; reactive part Fe(2+) (CHEBI:29033)
Right side:
- 4alpha-carboxy-4beta-methyl-5alpha-cholest-8-en-3beta-ol [3β-hydroxy-4β-methyl-5α-cholest-8-ene-4α-carboxylate]: CHEBI:87047; formula C29H47O3, charge -1; SMILES CC(C)CCC[C@@H](C)[C@H]1CC[C@H]2C3=C(CC[C@]12C)[C@@]1(C)CC[C@H](O)[C@@](C)(C(=O)[O-])[C@@H]1CC3
- H2O [water]: CHEBI:15377; formula H2O, charge 0; SMILES O
- 2 x Fe(III)-[cytochrome b5]: GENERIC:10439; reactive part Fe(3+) (CHEBI:29034)
Reaction SMILES (left to right): [H][C@@]12CC/C3=C(/CC[C@@]4(C)[C@@]3([H])CC[C@]4([H])[C@H](C)CCCC(C)C)[C@@]1(C)CC[C@H](O)[C@@]2(C)C=O.[Fe+2].[Fe+2].O=O.[H+]>>[H][C@@]12CC/C3=C(/CC[C@@]4(C)[C@@]3([H])CC[C@]4([H])[C@H](C)CCCC(C)C)[C@@]1(C)CC[C@H](O)[C@@]2(C)C(=O)[O-].[Fe+3].[Fe+3].[H]O[H]
Status: approved, chemically balanced.
Comment: RHEA:46824 part of RHEA:62776
